A KEGG ortholog group

Functional classification:
  KEGG Orthology (KO) > Brite Hierarchies > Protein families: genetic information processing > Chromosome and associated proteins
  Chromosome and associated proteins > Eukaryotic type > Nucleosome assembly factors > Histone chaperones > NAPs (Nucleosome assembly proteins)

The ortholog described above: nucleosome assembly protein 1-like 1
KEGG ortholog K11279
Symbol: NAP1L1, NRP

Genes in model organisms:
  Homo sapiens (human): NAP1L1
  Mus musculus (house mouse): Nap1l1
  Drosophila melanogaster (fruit fly): mil, Nap1
  Caenorhabditis elegans (nematode): nap-1
  Saccharomyces cerevisiae (budding yeast): NAP1
  Arabidopsis thaliana (thale cress): NAP1;2, NAP1;4, NAP1;1, NAP1;3
  Rattus norvegicus (rat): Nap1l6, Nap1l1
  Danio rerio (zebrafish): nap1l1
  Schizosaccharomyces pombe (fission yeast): nap1, nap2
  Oryza sativa japonica (Japanese rice): 107276169, NAP1;2, NAP1;1, 9269473

References:
  Shintomi K et al. Nucleosome assembly protein-1 is a linker histone chaperone in Xenopus eggs. Proc Natl Acad Sci U S A 102:8210-5 (2005) doi:10.1073/pnas.0500822102
  Calvert ME et al. Phosphorylation by casein kinase 2 regulates Nap1 localization and function. Mol Cell Biol 28:1313-25 (2008) doi:10.1128/MCB.01035-07
